Pathway figure: Common lncRNAs in different diseases
Paper: The role of long non-coding RNAs in NK cell biology and diseases. Dan Zhang, et al. Genes Dis. 2026 May;13(3). PMC12874429, F6
Automatic matches of the figure's words to Homo sapiens gene names (unchecked): IFNG-AS1, CD48, GAS5, GC, MIR18A, RUNX3, MALAT1, MICA, MICB

Caption: Common lncRNAs in different diseases. Some lncRNAs affect the function of NK cells through different pathways, such as IFNG-AS1 (NEST) in healthy individuals, CD48+ tumors, and MCMV infections; GAS5 in HCC and GC; and MALAT-1 in HBV infection and TNBC
